Curated chemical-gene interactions, Comparative Toxicogenomics Database
Organism: organism not stated

Interactions in context:
- the compound binds to and results in decreased activity of NR3C1 protein (PMID 18925659)

Compound: RU 43044 (MeSH C085917)
